Relations of Homo sapiens PRSS8 in Comparative Toxicogenomics Database, through Pathway Commons
Gene-to-gene relations here were derived automatically, often by joining two papers through a shared chemical. They need not mean that one gene acts on the other.

PRSS8 has its expression controlled by ESR2 [PMID 20884965]; NOG [PMID 27188386]; TGFB1 [PMID 30165855].
PRSS8 is affected by 17beta-estradiol [PMID 23019147, 30165855, 31614463]; 2,3,7,8-tetrachlorodibenzodioxine [PMID 20959002, 23152189]; Arsenic [PMID 25304211]; Copper [PMID 24690739]; N(alpha)-methyl-L-tryptophan [PMID 22595364, 31054353]; N-methyl-4-phenylpyridinium [PMID 24810058]; Resveratrol [PMID 19167446]; Selenium [PMID 19244175]; afimoxifene [PMID 21233418]; aflatoxin B1 [PMID 27153756]; all-trans-retinoic acid [PMID 21934132]; benzo[a]pyrene [PMID 27901495]; bisphenol A [PMID 25181051, 30903817]; cadmium atom [PMID 24376830]; copper(II) sulfate [PMID 19549813]; coumestrol [PMID 19167446]; cyclosporin A [PMID 25562108]; disulfiram [PMID 24690739]; dorsomorphin [PMID 27188386]; entinostat [PMID 26272509, 27188386]; estrogen [PMID 21233418]; genistein [PMID 20884965]; isotretinoin [PMID 20436886]; mercury dibromide [PMID 26272509, 27188386]; nickel atom [PMID 24768652].
PRSS8 is affected by nickel sulfate [PMID 18651567]; panobinostat [PMID 26272509, 27188386]; phenylmercury acetate [PMID 26272509, 27188386]; sodium arsenite [PMID 12634122]; sodium dodecyl sulfate [PMID 31734321]; sunitinib [PMID 31533062]; trichostatin A [PMID 24935251, 26272509, 27188386]; urethane [PMID 28818685]; valproic acid [PMID 23179753, 24383497, 24935251, 26272509, 27188386, 29154799].